New copper(II) μ-alkoxo-μ-carboxylato double-bridged complexes as models for the active site of catechol oxidase: synthesis, spectral characterization and DFT calculations
New copper(II) μ-alkoxo-μ-carboxylato double-bridged complexes as models for the active site of catechol oxidase: synthesis, spectral characterization and DFT calculations. Abhay K. Patel, et al. Heliyon. 2022 May;8(5):e09373. PMC9113650, SF3

The synthetic pathway of complexes 1–4.
